Regulon: MetR regulon
Organism: Burkholderia phymatum STM815
Source: RegPrecise 3
Regulator type: Transcription factor
Regulation mode: repressor (activator)
Size: 2 genes in 2 operons
Method: comparative genomics reconstruction; positions are relative to the first gene's start codon
Biological process: Methionine biosynthesis
Effector: Homocysteine
Regulator family: LysR
Regulator locus tag: Bphy_5471
Regulog: MetR - Burkholderia

Regulated operons:
Operon metE
  Site: ATGAAATTAATCCAT at -81 (score 5.3)
  metE (Bphy_5470): 5-methyltetrahydropteroyltriglutamate--homocysteine methyltransferase (EC 2.1.1.14)
Operon metR
  Site: ATGGATTAATTTCAT at -45 (score 5.3)
  metR (Bphy_5471): Homocysteine-responsive transcriptional regulator of methionine metabolism, LysR family
